scoparone
Rattus norvegicus, Comparative Toxicogenomics Database, MeSH C018145

Effects on cell and tissue processes:
- scoparone inhibits the reaction [[Carbon Tetrachloride affects cholesterol homeostasis] which results in decreased abundance of Cholesterol, HDL], in Serum (PMID 27185181)
- scoparone inhibits the reaction [[Carbon Tetrachloride affects cholesterol homeostasis] which results in increased abundance of Cholesterol], in Serum (PMID 27185181)
- scoparone inhibits the reaction [[Carbon Tetrachloride affects cholesterol homeostasis] which results in increased abundance of Cholesterol, LDL], in Serum (PMID 27185181)
- scoparone inhibits the reaction [[Carbon Tetrachloride affects cholesterol homeostasis] which results in increased abundance of Cholesterol, VLDL], in Serum (PMID 27185181)
- scoparone inhibits the reaction [[Carbon Tetrachloride affects triglyceride homeostasis] which results in increased abundance of Triglycerides], in Serum (PMID 27185181)
